2-((2,6-dichlorophenyl)amino)benzeneacetic acid 4-(3H-1,2-dithiol-3-thione-5-yl)phenyl ester
Homo sapiens, Comparative Toxicogenomics Database, MeSH C520611

2-((2,6-dichlorophenyl)amino)benzeneacetic acid 4-(3H-1,2-dithiol-3-thione-5-yl)phenyl ester results in decreased activity of protein:
- CYP1A1, CYP1A2, CYP1B1 (PMID 19276279)

Interactions in context:
- 2-((2,6-dichlorophenyl)amino)benzeneacetic acid 4-(3H-1,2-dithiol-3-thione-5-yl)phenyl ester inhibits the reaction [Tetrachlorodibenzodioxin results in increased activity of AHR protein] (PMID 19276279)
- 2-((2,6-dichlorophenyl)amino)benzeneacetic acid 4-(3H-1,2-dithiol-3-thione-5-yl)phenyl ester inhibits the reaction [9,10-Dimethyl-1,2-benzanthracene results in increased activity of CYP1A1 protein] (PMID 19276279)
- 2-((2,6-dichlorophenyl)amino)benzeneacetic acid 4-(3H-1,2-dithiol-3-thione-5-yl)phenyl ester inhibits the reaction [9,10-Dimethyl-1,2-benzanthracene results in increased expression of CYP1A1 mRNA] (PMID 19276279)
- 2-((2,6-dichlorophenyl)amino)benzeneacetic acid 4-(3H-1,2-dithiol-3-thione-5-yl)phenyl ester inhibits the reaction [Benzo(a)pyrene results in increased activity of CYP1A1 protein] (PMID 19276279)
- 2-((2,6-dichlorophenyl)amino)benzeneacetic acid 4-(3H-1,2-dithiol-3-thione-5-yl)phenyl ester inhibits the reaction [Tetrachlorodibenzodioxin results in increased activity of CYP1A1 protein] (PMID 19276279)
- 2-((2,6-dichlorophenyl)amino)benzeneacetic acid 4-(3H-1,2-dithiol-3-thione-5-yl)phenyl ester inhibits the reaction [Tetrachlorodibenzodioxin results in increased expression of CYP1A1 mRNA] (PMID 19276279)
- 2-((2,6-dichlorophenyl)amino)benzeneacetic acid 4-(3H-1,2-dithiol-3-thione-5-yl)phenyl ester inhibits the reaction [9,10-Dimethyl-1,2-benzanthracene results in increased expression of CYP1A2 mRNA] (PMID 19276279)
- 2-((2,6-dichlorophenyl)amino)benzeneacetic acid 4-(3H-1,2-dithiol-3-thione-5-yl)phenyl ester inhibits the reaction [Tetrachlorodibenzodioxin results in increased expression of CYP1A2 mRNA] (PMID 19276279)
- 2-((2,6-dichlorophenyl)amino)benzeneacetic acid 4-(3H-1,2-dithiol-3-thione-5-yl)phenyl ester inhibits the reaction [9,10-Dimethyl-1,2-benzanthracene results in increased expression of CYP1B1 mRNA] (PMID 19276279)
- 2-((2,6-dichlorophenyl)amino)benzeneacetic acid 4-(3H-1,2-dithiol-3-thione-5-yl)phenyl ester inhibits the reaction [Tetrachlorodibenzodioxin results in increased expression of CYP1B1 mRNA] (PMID 19276279)
